SWI/SNF related BAF chromatin remodeling complex subunit ATPase 2
Class: protein
Family: Non-enzymatic BRD containing proteins
Genes: human SMARCA2; mouse Smarca2; rat Smarca2

Ligands:
GNE-064 (inhibitor, inhibition; pIC50 7.8; human; PMID 35930799)
GNE-235 (inhibitor, binding; pKd 5.2; human; PMID 37702400)
A515 (binding; human; PROTAC degrader; PMID 38180485, 42144767)
A947 (binding; pKd 7.0; human; PMID 36357397)
PRT3789 (binding; human; PROTAC degrader)
SMD-3040 (binding; pKd 8.0; human; PMID 37523716)
YD54 (binding; human; PROTAC degrader; PMID 40280558)
compound 1 [PMID: 42392088] (binding; human; Molecular glue degrader; PMID 42392088)